menA, 1,4-dihydroxy-2-naphthoate octaprenyltransferase (Escherichia coli K-12)

Lipid-related gene in the LIPID MAPS Proteome Database (LMP007545). Gene ID 948418. UniProt P32166.

Synonyms: ECK3922; JW3901; yiiW
Summary: 1,4-dihydroxy-2-naphthoate octaprenyltransferase catalyzes the transfer of an octaprenyl side chain to DHNA, the reaction in menaquinone biosynthesis where the pathway becomes associated with the membrane . [More information is available at EcoCyc: EG11880].
Catalytic Activity: An all-trans-polyprenyl diphosphate + 1,4- dihydroxy-2-naphthoate = a demethylmenaquinol + diphosphate + CO(2).
Function: Conversion of 1,4-dihydroxy-2-naphthoate (DHNA) to dimethylmenaquinone (DMK). Attaches octaprenylpyrophosphate, a membrane-bound 40-carbon side chain to DHNA. The conversion of DHNA to DMK proceeds in three stages: the removal of the carboxyl group of DHNA as CO(2), the attachment of the isoprenoid side chain, and a quinol-to-quinone oxidation, which is thought to be spontaneous.
Pathway: Quinol/quinone metabolism; menaquinone biosynthesis; menaquinol from 1,4-dihydroxy-2-naphthoate: step 1/2.
Similarity: Belongs to the MenA family. {ECO:0000305}.
Subcellular Location: Cell inner membrane; Multi-pass membrane protein.
KEGG pathways: Biosynthesis of secondary metabolites; Metabolic pathways; Ubiquinone and other terpenoid-quinone biosynthesis
BioCyc pathways: demethylmenaquinol-8 biosynthesis I; superpathway of chorismate metabolism; superpathway of demethylmenaquinol-8 biosynthesis; superpathway of menaquinol-8 biosynthesis I
GO function: 1,4-dihydroxy-2-naphthoate octaprenyltransferase activity (IDA)
GO process: menaquinone biosynthetic process (IMP)
GO component: integral component of membrane (IEA); plasma membrane (IEA)
Domains: 1,4-dihydroxy-2-naphthoate octaprenyltransferase; UbiA prenyltransferase domain containing protein 1; UbiA prenyltransferase family